ModelSEED biochemistry: compounds

Progoitrin (cpd05336): formula C11H18NO10S2, charge -1, mass 388.0; SMILES C=C[C@H](O)CC(=NOS(=O)(=O)[O-])S[C@@H]1O[C@H](CO)[C@@H](O)[C@H](O)[C@H]1O; InChIKey MYHSVHWQEVDFQT-ILPXZUKPSA-M; synonyms 2(R)-2-Hydroxy-3-butenyl glucosinolate; Glucorapiferin; KEGG C08425
Sinalbin (cpd05337): formula C14H18NO10S2, charge -1, mass 424.0; SMILES O=S(=O)([O-])ON=C(Cc1ccc(O)cc1)S[C@@H]1O[C@H](CO)[C@@H](O)[C@H](O)[C@H]1O; InChIKey WWBNBPSEKLOHJU-LPUQOGTASA-M; synonyms p-Hydroxybenzyl glucosinolate; KEGG C08426; reaction: Adenosine 3-5-bisphosphate + H+ + Sinalbin => 3-phosphoadenylylsulfate + p-Hydroxybenzyldesulphoglucosinolate (rxn14025)
(N-Sulfoindol-3-yl)methylglucosinolate (cpd05339): formula C16H18N2O12S3, charge -2, mass 526.0; SMILES O=S(=O)([O-])ON=C(Cc1cn(S(=O)(=O)[O-])c2ccccc12)S[C@@H]1O[C@H](CO)[C@@H](O)[C@H](O)[C@H]1O; InChIKey JZFQZINWXSEVSO-JZYAIQKZSA-L; KEGG C08428
Clitidine 5'-phosphate (cpd05340): formula C11H13N2O9P, charge -2, mass 348.0; SMILES [NH2+]=c1ccn([C@@H]2O[C@H](COP(=O)([O-])[O-])[C@@H](O)[C@H]2O)cc1C(=O)[O-]; InChIKey LLSDPYFONVWVGW-ZYUZMQFOSA-L; synonyms 1,4-Dihydro-4-imino-1-(5-O-phosphono-beta-D-ribofuranosyl)-3-pyridinecarboxylic acid; KEGG C08429
Convicine (cpd05341): formula C10H15N3O8, charge 0, mass 305.0; SMILES Nc1[nH]c(=O)[nH]c(=O)c1O[C@@H]1O[C@H](CO)[C@@H](O)[C@H](O)[C@H]1O; InChIKey JJWYIMQKLTVAGZ-SYCVNHKBSA-N; KEGG C08430
Cordycepin (cpd05342): formula C10H13N5O3, charge 0, mass 251.0; SMILES Nc1ncnc2c1ncn2[C@@H]1O[C@H](CO)C[C@H]1O; InChIKey OFEZSBMBBKLLBJ-BAJZRUMYSA-N; synonyms 3'-Deoxyadenosine; 3'-deoxyadenosine; KEGG C08431; MetaCyc CPD-10129
Crotonoside (cpd05343): formula C10H13N5O5, charge 0, mass 283.0; SMILES Nc1[nH]c(=O)nc2c1ncn2[C@@H]1O[C@H](CO)[C@@H](O)[C@H]1O; InChIKey MIKUYHXYGGJMLM-UUOKFMHZSA-N; synonyms Isoguanosine; KEGG C08432
Amataine (cpd05344): formula C43H50N4O6, charge 2, mass 716.0; SMILES COC(=O)C1=C2Nc3ccccc3[C@@]23CC[NH+]2[C@@H]4O[C@@]56[C@@H]7C[C@@]4(CN5c4c(OC)cccc4[C@@]64CC[NH+]5CC[C@@H]6OCC[C@]6(C7)[C@H]54)[C@@H]4OCC[C@]4(C1)[C@H]23; InChIKey RZBFPDQKWUWUCK-SFUBKHQQSA-P; synonyms Subssesiline; KEGG C08433
N6-Methyladenine (cpd05345): formula C6H7N5, charge 0, mass 149.0; SMILES CNc1ncnc2[nH]cnc12; InChIKey CKOMXBHMKXXTNW-UHFFFAOYSA-N; synonyms 6-Methylaminopurine; 6-methylaminopurine; KEGG C08434; MetaCyc CPD-19180
Triacanthine (cpd05346): formula C10H14N5, charge 1, mass 205.0; SMILES CC(C)=CCn1c[nH+]c(=N)c2[nH]cnc21; InChIKey DEAOYWWBDXWSOD-UHFFFAOYSA-O; KEGG C08435
Vicine (cpd05347): formula C10H16N4O7, charge 0, mass 304.0; SMILES Nc1nc(N)c(O[C@@H]2O[C@H](CO)[C@@H](O)[C@H](O)[C@H]2O)c(=O)[nH]1; InChIKey KGNGTSCIQCLKEH-SYCVNHKBSA-N; KEGG C08437
alpha-Amanitin (cpd05348): formula C39H54N10O14S, charge 0, mass 918.0; SMILES CC[C@H](C)[C@@H]1NC(=O)CNC(=O)[C@@H]2Cc3c([nH]c4cc(O)ccc34)[S@@](=O)C[C@H](NC(=O)CNC1=O)C(=O)N[C@@H](CC(N)=O)C(=O)N1C[C@H](O)C[C@H]1C(=O)N[C@@H]([C@@H](C)[C@@H](O)CO)C(=O)N2; InChIKey CIORWBWIBBPXCG-YFYLCZILSA-N; KEGG C08438
Phalloidin (cpd05349): formula C35H48N8O11S, charge 0, mass 788.0; SMILES C[C@@H]1NC(=O)[C@H](CC(C)(O)CO)NC(=O)[C@@H]2Cc3c([nH]c4ccccc34)SC[C@H](NC(=O)[C@@H]([C@H](C)O)NC1=O)C(=O)N1C[C@@H](O)C[C@H]1C(=O)N[C@@H](C)C(=O)N2; InChIKey KPKZJLCSROULON-QKGLWVMZSA-N; synonyms (1S,14R,18S,20S,23S,28S,31S,34R)-28-[(2R)-2,3-dihydroxy-2-methylpropyl]-18-hydroxy-34-[(1S)-1-hydroxyethyl]-23,31-dimethyl-12-thia-10,16,22,25,27,30,33,36-octaazapentacyclo[12.11.11.0(3,11).0(4,9).0(16,20)]hexatriaconta-3(11),4,6,8-tetraene-15,21,24,26,29,32,35-heptone; Phalloidine; cyclic(L-alanyl-D-threonyl-L-cysteinyl-cis-4-hydroxy-L-prolyl-L-alanyl-2-mercapto-L-tryptophyl-4,5-dihydroxy-L-leucyl), cyclic (3,6)-sulfide; phalloidine; KEGG C08439; MetaCyc CPD-25465
Phaseolotoxin (cpd05350): formula C15H34N9O8PS, charge 0, mass 516.0; SMILES C[C@H](NC(=O)[C@@H]([NH3+])CCCNP(N)(=O)NS(=O)(=O)[O-])C(=O)N[C@@H](CCCC[NH+]=C(N)N)C(=O)[O-]; InChIKey QDAOSMKOZCCWLJ-MQLLGTBWSA-N; synonyms N5-[Amino(sulfoamino)phosphinyl]-L-ornithyl-L-alanyl-N6-(aminoiminomethyl)-L-lysine; KEGG C08440
Tentoxin (cpd05351): formula C22H30N4O4, charge 0, mass 414.0; SMILES CC(C)C[C@@H]1NC(=O)[C@H](C)N(C)C(=O)CNC(=O)/C(=C/c2ccccc2)N(C)C1=O; InChIKey SIIRBDOFKDACOK-LFXZBHHUSA-N; KEGG C08441
Ustiloxin (cpd05352): formula C28H43N5O12S, charge 0, mass 673.0; SMILES CC[C@@]1(C)Oc2cc(c([S@](=O)C[C@@H](O)C[C@H]([NH3+])C(=O)[O-])cc2O)[C@@H](O)[C@H]([NH2+]C)C(=O)N[C@@H](C(C)C)C(=O)N[C@@H]1C(=O)NCC(=O)[O-]; InChIKey QRLBQXQEGMBXFM-JHIHKWCFSA-N; synonyms Ustiloxin A; KEGG C08442
Victorin C (cpd05353): formula C31H45Cl3N6O13, charge 0, mass 814.0; SMILES CC(C[C@H](NC(=O)C(O)O)C(=O)N[C@H](C(=O)N[C@@H]1C(=O)N/C(=C/Cl)C(=O)N[C@H](C(=O)[O-])CC2=C(CC(O)C2=O)O[C@@H]1C(C)C)[C@H](O)CCC[NH3+])C(Cl)Cl; InChIKey LMRCOCQPONDBMR-YIGJUPJLSA-N; KEGG C08443
Dehydrofalcarinone (cpd05354): formula C17H20O, charge 0, mass 240.0; SMILES C=CCCCCC/C=C\CC#CC#CC(=O)C=C; InChIKey HLHBDMWPPKHNDQ-KHPPLWFESA-N; KEGG C08445
Dehydromatricaria ester (cpd05355): formula C11H8O2, charge 0, mass 172.0; SMILES CC#CC#CC#C/C=C/C(=O)OC; InChIKey LBAVIXQTLKRIGP-MDZDMXLPSA-N; synonyms (E)-2-Decene-4,6,8-triynoic acid methyl ester; KEGG C08446
Dehydrosafynol (cpd05356): formula C13H10O2, charge 0, mass 198.0; SMILES C/C=C/C#CC#CC#CC#C[C@@H](O)CO; InChIKey CZFQZIRMRQWYEB-YWVDXFKGSA-N; synonyms (2R,11E)-11-Tridecene-3,5,7,9-tetrayne-1,2-diol; KEGG C08447
Eutypine (cpd05357): formula C12H10O2, charge 0, mass 185.0; SMILES C=C(C)C#Cc1cc(C=O)ccc1O; InChIKey SFCYVTIQMNZUCZ-UHFFFAOYSA-N; synonyms 4-Hydroxy-3-(3-methyl-3-butene-1-ynyl)benzaldehyde; KEGG C08448
Falcarindiol (cpd05358): formula C17H24O2, charge 0, mass 260.0; SMILES C=C[C@@H](O)C#CC#C[C@@H](O)/C=C\CCCCCCC; InChIKey QWCNQXNAFCBLLV-YWALDVPYSA-N; KEGG C08449
Falcarinol (cpd05359): formula C17H24O, charge 0, mass 244.0; SMILES C=C[C@@H](O)C#CC#CC/C=C\CCCCCCC; InChIKey UGJAEDFOKNAMQD-QXPKXGMISA-N; synonyms Panaxynol; KEGG C08450
Falcarinone (cpd05360): formula C17H22O, charge 0, mass 242.0; SMILES C=CC(=O)C#CC#CC/C=C\CCCCCCC; InChIKey UQEBOJRXTNLPKZ-KHPPLWFESA-N; synonyms (Z)-1,9-Heptadecadiene-4,6-diyn-3-one; KEGG C08451
Ichthyotherol (cpd05361): formula C14H14O2, charge 0, mass 190.0; SMILES CC#CC#CC#C/C=C/[C@@H]1OCCC[C@H]1O; InChIKey WFJPISZWZQHNLX-GELOPOQCSA-N; synonyms 2H-Pyran-3-ol, tetrahydro-2-(1-nonene-3,5,7-triynyl)-, (2S-(2alpha(E),3beta))-; Cunaniol; KEGG C08452, C13687
Lachnophyllum ester (cpd05362): formula C11H12O2, charge 0, mass 176.0; SMILES CCCC#CC#C/C=C/C(=O)OC; InChIKey LWONXTYZMYZRSU-MDZDMXLPSA-N; synonyms 2-Decene-4,6-diynoic acid, methyl ester, (E)-; KEGG C08453
(E,E,E)-N-(2-Methylpropyl)hexadeca-2,6,8-trien-10-ynamide (cpd05363): formula C20H31NO, charge 0, mass 301.0; SMILES CCCCCC#C/C=C/C=C/CC/C=C/C(=O)NCC(C)C; InChIKey OIPHBJBKSAKTTI-IVZWYUIFSA-N; synonyms (2E,6E,8E)-N-Isobutyl-2,6,8-hexadecatriene-10-yneamide; KEGG C08454
Mycosinol (cpd05364): formula C13H10O3, charge 0, mass 214.0; SMILES CC#CC#C/C=C1\C=CC2(OC=CC2O)O1; InChIKey FZRGCIPZQGXDCM-IZZDOVSWSA-N; synonyms (2E)-2-Hexa-2,4-diynylidene-1,6-dioxaspiro(4.4)nona-3,7-dien-9-ol; KEGG C08455
Phenylheptatriyne (cpd05365): formula C13H8, charge 0, mass 164.0; SMILES CC#CC#CC#Cc1ccccc1; InChIKey ACKWHAMNCLDPRO-UHFFFAOYSA-N; synonyms 1-Phenylhepta-1,3,5-triyne; KEGG C08456
1-Phenyl-5-heptene-1,3-diyne (cpd05366): formula C13H10, charge 0, mass 166.0; SMILES C/C=C/C#CC#Cc1ccccc1; InChIKey OQOPFMDMSRLRRH-NSCUHMNNSA-N; synonyms Benzene, 5-heptene-1,3-diynyl-; KEGG C08457
Safynol (cpd05367): formula C13H12O2, charge 0, mass 200.0; SMILES C/C=C/C#CC#CC#C/C=C/[C@@H](O)CO; InChIKey GVCJUCQUVWZELI-DXFRQSKKSA-N; synonyms (2R,3E,11E)-3,11-Tridecadiene-5,7,9-triyne-1,2-diol; KEGG C08458
Stearolic acid (cpd05368): formula C18H31O2, charge -1, mass 279.0; SMILES CCCCCCCCC#CCCCCCCCC(=O)[O-]; InChIKey RGTIBVZDHOMOKC-UHFFFAOYSA-M; synonyms 9-Stearolic acid; KEGG C08459
Terthiophene (cpd05369): formula C12H8S3, charge 0, mass 248.0; SMILES c1csc(-c2ccc(-c3cccs3)s2)c1; InChIKey KXSFECAJUBPPFE-UHFFFAOYSA-N; synonyms alpha-Terthienyl; KEGG C08460
Thiarubrine A (cpd05370): formula C13H8S2, charge 0, mass 228.0; SMILES C=CC#CC#CC1=CC=C(C#CC)SS1; InChIKey XZHCLKKXXPKULI-UHFFFAOYSA-N; synonyms 3-(5-Hexene-1,3-diynyl)-6-(1-propynyl)-1,2-dithiin; Thiarubrin A; KEGG C08461
Thiarubrine B (cpd05371): formula C13H8S2, charge 0, mass 228.0; SMILES C=CC#CC1=CC=C(C#CC#CC)SS1; InChIKey BXWWIWROJFOGMW-UHFFFAOYSA-N; synonyms 3-(3-Buten-1-ynyl)-6-(1,3-pentadiynyl)-1,2-dithiin; Thiarubrin B; KEGG C08462
Triacetylene (cpd05372): formula C6H2, charge 0, mass 74.0; SMILES C#CC#CC#C; InChIKey MZHROOGPARRVHS-UHFFFAOYSA-N; synonyms 1,3,5-Hexatriyne; KEGG C08463
1-Tridecene-3,5,7,9,11-pentayne (cpd05373): formula C13H6, charge 0, mass 162.0; SMILES C=CC#CC#CC#CC#CC#CC; InChIKey KKBHBCOJHHCOCL-UHFFFAOYSA-N; synonyms Tridec-1-ene-3,5,7,9,11-pentayne; KEGG C08464
Wyerone (cpd05374): formula C15H14O4, charge 0, mass 258.0; SMILES CC/C=C\C#CC(=O)c1ccc(/C=C/C(=O)OC)o1; InChIKey NQZCQIDFBYCBAU-JHGYFVHDSA-N; KEGG C08465
Wyerone acid (cpd05375): formula C14H11O4, charge -1, mass 243.0; SMILES CC/C=C\C#CC(=O)c1ccc(/C=C/C(=O)[O-])o1; InChIKey ZLZFXXJOALTVDA-JWAQTBJPSA-M; KEGG C08466
Asimicin (cpd05376): formula C37H66O7, charge 0, mass 622.0; SMILES CCCCCCCCCC[C@@H](O)[C@H]1CC[C@H]([C@H]2CC[C@H]([C@H](O)CCCCCCCCCC[C@H](O)CC3=C[C@H](C)OC3=O)O2)O1; InChIKey MBABCNBNDNGODA-WGCJABNLSA-N; synonyms Bullatacin; KEGG C08467
Acremoauxin A (cpd05377): formula C16H21NO6, charge 0, mass 323.0; SMILES C[C@@H](C(=O)OC[C@@H](O)[C@H](O)[C@H](O)CO)c1c[nH]c2ccccc12; InChIKey YBXVDDODTFXOHM-SEWBAHNZSA-N; synonyms 2-(3-Indolyl)propanoylmannitol; KEGG C08468
Aristolochic acid (cpd05378): formula C17H10NO7, charge -1, mass 340.0; SMILES COc1cccc2c1cc([N+](=O)[O-])c1c(C(=O)[O-])cc3c(c12)OCO3; InChIKey BBFQZRXNYIEMAW-UHFFFAOYSA-M; synonyms Aristolochic acid I; KEGG C08469
Bullatacinone (cpd05379): formula C37H66O7, charge 0, mass 622.0; SMILES CCCCCCCCCC[C@H](O)[C@H]1CC[C@H]([C@H]2CC[C@H]([C@H](O)CCCCCCCCCC[C@@H]3C[C@@H](CC(C)=O)C(=O)O3)O2)O1; InChIKey KGGVWMAPBXIMEM-ZRTAFWODSA-N; KEGG C08470
Chalcogran (cpd05380): formula C9H16O2, charge 0, mass 156.0; SMILES CC[C@H]1CC[C@@]2(CCCO2)O1; InChIKey DCWKALWZHORJAO-DTWKUNHWSA-N; KEGG C08471
Avenanthramide A (cpd05381): formula C16H12NO5, charge -1, mass 298.0; SMILES O=C(/C=C/c1ccc(O)cc1)Nc1ccc(O)cc1C(=O)[O-]; InChIKey QGUMNWHANDITDB-FPYGCLRLSA-M; synonyms 2-[(4-hydroxycinnamoyl)amino]-5-hydroxybenzoate; 5-hydroxy-2-[(2E)-3-(4-hydroxyphenyl)prop-2-enamido]benzoate; KEGG C08472; MetaCyc CPD-23404; ChEBI 167464; reaction: 4-Coumaroyl-CoA + 5-hydroxyanthranilate <=> CoA + Avenanthramide A (rxn56202)
Cibarian (cpd05382): formula C12H18N2O12, charge 0, mass 382.0; SMILES O=C(CC[N+](=O)[O-])OC[C@H]1O[C@@H](OC(=O)CC[N+](=O)[O-])[C@H](O)[C@@H](O)[C@@H]1O; InChIKey PUSAAHYGRLPDMQ-JPXBYFMYSA-N; synonyms beta-D-Glucopyranose, 1,6-bis(3-nitropropanoate); KEGG C08473
Coronarian (cpd05383): formula C12H18N2O12, charge 0, mass 382.0; SMILES O=C(CC[N+](=O)[O-])OC[C@H]1O[C@H](O)[C@H](OC(=O)CC[N+](=O)[O-])[C@@H](O)[C@@H]1O; InChIKey VDUXCWJUZIOGJA-JPXBYFMYSA-N; synonyms alpha-D-Glucopyranose, 2,6-bis(3-nitropropanoate); KEGG C08474
Cucumopine (cpd05384): formula C11H11N3O6, charge -2, mass 280.0; SMILES O=C([O-])CC[C@]1(C(=O)[O-])[NH2+][C@H](C(=O)[O-])Cc2[nH]cnc21; InChIKey XGCZNSAJOHDWQS-KGFZYKRKSA-L; KEGG C08475
Chelidonic acid (cpd05385): formula C7H2O6, charge -2, mass 182.0; SMILES O=C([O-])c1cc(=O)cc(C(=O)[O-])o1; InChIKey PBAYDYUZOSNJGU-UHFFFAOYSA-L; synonyms 4-Oxo-4H-pyran-2,6-dicarboxylic acid; chelidonate; jerva acid; jervasic acid; KEGG C08476; MetaCyc CPD0-1272
Dianthalexin (cpd05386): formula C14H9NO3, charge 0, mass 239.0; SMILES O=c1oc(-c2ccccc2)nc2cc(O)ccc12; InChIKey MPLDCQODSRHTBW-UHFFFAOYSA-N; synonyms 7-Hydroxy-2-phenyl-4H-3,1-benzoxazin-4-one; KEGG C08477
Dianthramine (cpd05387): formula C14H9NO6, charge -2, mass 287.0; SMILES O=C([O-])c1ccc(O)cc1Nc1cc(O)ccc1C(=O)[O-]; InChIKey SVZLTRRSGWXPBL-UHFFFAOYSA-L; synonyms 2,2'-Iminobis(4-hydroxybenzoic acid); KEGG C08478